EC 3.2.1.74: glucan 1,4-beta-glucosidase (BRENDA) (part 3 of 4)
Reaction: (Glcbeta(1-4))r + H2O = (Glcbeta(1-4))r-1 + beta-D-glucopyranose

Specific activity (continued):
- 0.6 µmol/min/mg (37°C, pH 5.0, D-glucose production from cellulose, activity in crude-cell-free fungal extracts collected from fungal cultures on Miscanthus cell walls after 4 weeks); Minimidochium sp. TMS-2011 [Shrestha 2015]
- 0.65 µmol/min/mg (2-nitrophenyl beta-D-galactopyranoside as substrate, pH 4.6, 42°C); uncultured rumen bacterium [Bao 2012]
- 0.684 µmol/min/mg (cellotetraose); Thermoclostridium stercorarium [Bronnenmeier 1991]
- 0.7 µmol/min/mg (37°C, pH 5.0, D-glucose production from cellulose, activity in crude-cell-free fungal extracts collected from fungal cultures on Miscanthus cell walls after 1 week); Nigrospora sp. [Shrestha 2015]
- 0.8 µmol/min/mg (37°C, pH 5.0, D-glucose production from cellulose, activity in crude-cell-free fungal extracts collected from fungal cultures on Miscanthus cell walls after 1 week); Cladosporium sp. [Shrestha 2015]
- 0.8 µmol/min/mg (37°C, pH 5.0, D-glucose production from cellulose, activity in crude-cell-free fungal extracts collected from fungal cultures on Miscanthus cell walls after 2 weeks); Phoma sp. [Shrestha 2015]
- 0.8 µmol/min/mg (37°C, pH 5.0, D-glucose production from cellulose, activity in crude-cell-free fungal extracts collected from fungal cultures on Miscanthus cell walls after 8 weeks); Minimidochium sp. TMS-2011 [Shrestha 2015]
- 0.9 µmol/min/mg (37°C, pH 5.0, D-glucose production from cellulose, activity in crude-cell-free fungal extracts collected from fungal cultures on Miscanthus cell walls after 1 week); Fusarium sp. [Shrestha 2015]
- 0.9 µmol/min/mg (37°C, pH 5.0, D-glucose production from cellulose, activity in crude-cell-free fungal extracts collected from fungal cultures on Miscanthus cell walls after 2 weeks); Microdochium sp. [Shrestha 2015]
- 0.9 µmol/min/mg (37°C, pH 5.0, D-glucose production from cellulose, activity in crude-cell-free fungal extracts collected from fungal cultures on Miscanthus cell walls after 4 weeks); Microdochium sp. [Shrestha 2015]
- 1.1 µmol/min/mg (37°C, pH 5.0, D-glucose production from cellulose, activity in crude-cell-free fungal extracts collected from fungal cultures on Miscanthus cell walls after 1 week); Alternaria sp., Chloridium sp. [Shrestha 2015]
- 1.1 µmol/min/mg (37°C, pH 5.0, D-glucose production from cellulose, activity in crude-cell-free fungal extracts collected from fungal cultures on Miscanthus cell walls after 2 weeks); Nigrospora sp. [Shrestha 2015]
- 1.1 µmol/min/mg (37°C, pH 5.0, D-glucose production from cellulose, activity in crude-cell-free fungal extracts collected from fungal cultures on Miscanthus cell walls after 8 weeks); Cladosporium sp., Trichoderma sp. [Shrestha 2015]
- 1.14 µmol/min/mg (substrate 4-nitrophenyl alpha-D-glucopyranoside, pH 5.0, 50°C); [Humicola] grisea var. thermoidea [Takashima 1996]
- 1.2 µmol/min/mg (37°C, pH 5.0, D-glucose production from cellulose, activity in crude-cell-free fungal extracts collected from fungal cultures on Miscanthus cell walls after 1 week); Microdochium sp. [Shrestha 2015]
- 1.2 µmol/min/mg (37°C, pH 5.0, D-glucose production from cellulose, activity in crude-cell-free fungal extracts collected from fungal cultures on Miscanthus cell walls after 4 weeks); Chloridium sp. [Shrestha 2015]
- 1.2 µmol/min/mg (37°C, pH 5.0, D-glucose production from cellulose, activity in crude-cell-free fungal extracts collected from fungal cultures on Miscanthus cell walls after 8 weeks); Phoma sp., Postia placenta [Shrestha 2015]
- 1.3 µmol/min/mg (37°C, pH 5.0, D-glucose production from cellulose, activity in crude-cell-free fungal extracts collected from fungal cultures on Miscanthus cell walls after 1 week); Aspergillus sp. [Shrestha 2015]
- 1.3 µmol/min/mg (37°C, pH 5.0, D-glucose production from cellulose, activity in crude-cell-free fungal extracts collected from fungal cultures on Miscanthus cell walls after 4 weeks); Trichoderma reesei [Shrestha 2015]
- 1.4 µmol/min/mg (37°C, pH 5.0, D-glucose production from cellulose, activity in crude-cell-free fungal extracts collected from fungal cultures on Miscanthus cell walls after 1 week); Bipolaris sp. [Shrestha 2015]
- 1.4 µmol/min/mg (37°C, pH 5.0, D-glucose production from cellulose, activity in crude-cell-free fungal extracts collected from fungal cultures on Miscanthus cell walls after 2 weeks); Trichoderma sp., Sporothrix sp. [Shrestha 2015]
- 1.4 µmol/min/mg (37°C, pH 5.0, D-glucose production from cellulose, activity in crude-cell-free fungal extracts collected from fungal cultures on Miscanthus cell walls after 4 weeks); Arthrinium sp. [Shrestha 2015]
- 1.4 µmol/min/mg (37°C, pH 5.0, D-glucose production from cellulose, activity in crude-cell-free fungal extracts collected from fungal cultures on Miscanthus cell walls after 8 weeks); Aspergillus sp., Phanerodontia chrysosporium, Cephalosporium sp. [Shrestha 2015]
- 1.5 µmol/min/mg (37°C, pH 5.0, D-glucose production from cellulose, activity in crude-cell-free fungal extracts collected from fungal cultures on Miscanthus cell walls after 4 weeks); Trichoderma sp. [Shrestha 2015]
- 1.5 µmol/min/mg (37°C, pH 5.0, D-glucose production from cellulose, activity in crude-cell-free fungal extracts collected from fungal cultures on Miscanthus cell walls after 8 weeks); Trichoderma reesei [Shrestha 2015]
- 1.6 µmol/min/mg (37°C, pH 5.0, D-glucose production from cellulose, activity in crude-cell-free fungal extracts collected from fungal cultures on Miscanthus cell walls after 1 week); Trichoderma sp. [Shrestha 2015]
- 1.6 µmol/min/mg (37°C, pH 5.0, D-glucose production from cellulose, activity in crude-cell-free fungal extracts collected from fungal cultures on Miscanthus cell walls after 4 weeks); Bipolaris sp. [Shrestha 2015]
- 1.7 µmol/min/mg (37°C, pH 5.0, D-glucose production from cellulose, activity in crude-cell-free fungal extracts collected from fungal cultures on Miscanthus cell walls after 1 week); Postia placenta [Shrestha 2015]
- 1.7 µmol/min/mg (37°C, pH 5.0, D-glucose production from cellulose, activity in crude-cell-free fungal extracts collected from fungal cultures on Miscanthus cell walls after 2 weeks); Aspergillus sp. [Shrestha 2015]
- 1.7 µmol/min/mg (37°C, pH 5.0, D-glucose production from cellulose, activity in crude-cell-free fungal extracts collected from fungal cultures on Miscanthus cell walls after 4 weeks); Aspergillus sp. [Shrestha 2015]
- 1.8 µmol/min/mg (37°C, pH 5.0, D-glucose production from cellulose, activity in crude-cell-free fungal extracts collected from fungal cultures on Miscanthus cell walls after 1 week); Aureobasidium sp. [Shrestha 2015]
- 1.8 µmol/min/mg (37°C, pH 5.0, D-glucose production from cellulose, activity in crude-cell-free fungal extracts collected from fungal cultures on Miscanthus cell walls after 4 weeks); Nigrospora sp. [Shrestha 2015]
- 1.8 µmol/min/mg (37°C, pH 5.0, D-glucose production from cellulose, activity in crude-cell-free fungal extracts collected from fungal cultures on Miscanthus cell walls after 8 weeks); Microdochium sp., Nigrospora sp. [Shrestha 2015]
- 1.9 µmol/min/mg (37°C, pH 5.0, D-glucose production from cellulose, activity in crude-cell-free fungal extracts collected from fungal cultures on Miscanthus cell walls after 2 weeks); Trichoderma reesei, Bipolaris sp., Arthrinium sp. [Shrestha 2015]
- 1.9 µmol/min/mg (sigmacell, pH 5.0); Chaetomium globosum [El-Gindy 2003]
- 10.7 µmol/min/mg (37°C, pH 5.0, D-glucose production from cellulose, activity in crude-cell-free fungal extracts collected from fungal cultures on Miscanthus cell walls after 2 weeks); Trichoderma sp. [Shrestha 2015]
- 10.9 µmol/min/mg (37°C, pH 5.0, D-glucose production from cellulose, activity in crude-cell-free fungal extracts collected from fungal cultures on Miscanthus cell walls after 2 weeks); Epicoccum sp. [Shrestha 2015]
- 11.5 µmol/min/mg (4-methylumbelliferyl beta-D-cellobioside as substrate, pH 4.6, 42°C); uncultured rumen bacterium [Bao 2012]
- 12.2 µmol/min/mg (37°C, pH 5.0, D-glucose production from cellulose, activity in crude-cell-free fungal extracts collected from fungal cultures on Miscanthus cell walls after 4 weeks); Epicoccum sp. [Shrestha 2015]
- 12.4 µmol/min/mg (37°C, pH 5.0, D-glucose production from cellulose, activity in crude-cell-free fungal extracts collected from fungal cultures on Miscanthus cell walls after 1 week); Neurospora crassa [Shrestha 2015]
- 129 µmol/min/mg (p-nitrophenyl-beta-D-fucopyranoside as substrate); Clostridium cellulovorans [Kosugi 2006]
- 13 µmol/min/mg; Ruminococcus albus [Ohmiya 1988a]
- 13.2 µmol/min/mg (37°C, pH 5.0, D-glucose production from cellulose, activity in crude-cell-free fungal extracts collected from fungal cultures on Miscanthus cell walls after 1 week); Cephalosporium sp. [Shrestha 2015]
- 130 µmol/min/mg (o-nitrophenyl-beta-D-galactopyranoside as substrate); Clostridium cellulovorans [Kosugi 2006]
- 130 µmol/min/mg (p-nitrophenyl-beta-D-cellobioside as substrate); Clostridium cellulovorans [Kosugi 2006]
- 133 µmol/min/mg (p-nitrophenyl-beta-D-galactopyranoside as substrate); Clostridium cellulovorans [Kosugi 2006]
- 14.5 µmol/min/mg (bacterial cellulose powder, not dried, isoenzyme II); Irpex lacteus [Hamada 1999]
- 14.6 µmol/min/mg (37°C, pH 5.0, D-glucose production from cellulose, activity in crude-cell-free fungal extracts collected from fungal cultures on Miscanthus cell walls after 1 week); Dothideomycetes sp. [Shrestha 2015]
- 15.1 µmol/min/mg (bacterial cellulose powder, not dried, isoenzyme I); Irpex lacteus [Hamada 1999]
- 177 µmol/min/mg (p-nitrophenyl-beta-D-glucopyranoside as substrate); Clostridium cellulovorans [Kosugi 2006]
- 2 µmol/min/mg (37°C, pH 5.0, D-glucose production from cellulose, activity in crude-cell-free fungal extracts collected from fungal cultures on Miscanthus cell walls after 8 weeks); Fusarium sp. [Shrestha 2015]
- 2.1 µmol/min/mg (37°C, pH 5.0, D-glucose production from cellulose, activity in crude-cell-free fungal extracts collected from fungal cultures on Miscanthus cell walls after 4 weeks); Postia placenta [Shrestha 2015]
- 2.2 µmol/min/mg (37°C, pH 5.0, D-glucose production from cellulose, activity in crude-cell-free fungal extracts collected from fungal cultures on Miscanthus cell walls after 1 week); Trichoderma reesei [Shrestha 2015]
- 2.2 µmol/min/mg (37°C, pH 5.0, D-glucose production from cellulose, activity in crude-cell-free fungal extracts collected from fungal cultures on Miscanthus cell walls after 4 weeks); Cordyceps sp. [Shrestha 2015]
- 2.2 µmol/min/mg (37°C, pH 5.0, D-glucose production from cellulose, activity in crude-cell-free fungal extracts collected from fungal cultures on Miscanthus cell walls after 8 weeks); Fusarium sp., Trichoderma sp., Cordyceps sp. [Shrestha 2015]
- 2.3 µmol/min/mg (37°C, pH 5.0, D-glucose production from cellulose, activity in crude-cell-free fungal extracts collected from fungal cultures on Miscanthus cell walls after 1 week); Arthrinium sp. [Shrestha 2015]
- 2.3 µmol/min/mg (37°C, pH 5.0, D-glucose production from cellulose, activity in crude-cell-free fungal extracts collected from fungal cultures on Miscanthus cell walls after 8 weeks); Exophiala sp. [Shrestha 2015]
- 2.4 µmol/min/mg (37°C, pH 5.0, D-glucose production from cellulose, activity in crude-cell-free fungal extracts collected from fungal cultures on Miscanthus cell walls after 4 weeks); Alternaria sp. [Shrestha 2015]
- 2.4 µmol/min/mg (37°C, pH 5.0, D-glucose production from cellulose, activity in crude-cell-free fungal extracts collected from fungal cultures on Miscanthus cell walls after 8 weeks); Sporothrix sp. [Shrestha 2015]
- 2.53 µmol/min/mg (cellulose acetate, pH 5.0); Chaetomium globosum [El-Gindy 2003]
- 2.57 µmol/min/mg (substrate carboxymethyl cellulose, pH 5.0, 50°C); [Humicola] grisea var. thermoidea [Takashima 1996]
- 2.6 µmol/min/mg (37°C, pH 5.0, D-glucose production from cellulose, activity in crude-cell-free fungal extracts collected from fungal cultures on Miscanthus cell walls after 8 weeks); Arthrinium sp. [Shrestha 2015]
- 2.9 µmol/min/mg (37°C, pH 5.0, D-glucose production from cellulose, activity in crude-cell-free fungal extracts collected from fungal cultures on Miscanthus cell walls after 4 weeks); Aureobasidium sp. [Shrestha 2015]
- 2.9 µmol/min/mg (37°C, pH 5.0, D-glucose production from cellulose, activity in crude-cell-free fungal extracts collected from fungal cultures on Miscanthus cell walls after 8 weeks); Penicillium sp. [Shrestha 2015]
- 20.9 µmol/min/mg (avicel, isoenzyme II); Irpex lacteus [Hamada 1999]
- 21.1 µmol/min/mg (avicel, isoenzyme I); Irpex lacteus [Hamada 1999]
- 21.1 µmol/min/mg (isoenzyme I); Irpex lacteus [Hamada 1999]
- 22.6 µmol/min/mg (37°C, pH 5.0, D-glucose production from cellulose, activity in crude-cell-free fungal extracts collected from fungal cultures on Miscanthus cell walls after 2 weeks); Dothideomycetes sp. [Shrestha 2015]
- 220 µmol/min/mg (using carboxymethylcellulose as substrate, at 65°C in pH 5.5 citrate buffer); uncultured bacterium [Bao 2011]
- 23.3 µmol/min/mg (37°C, pH 5.0, D-glucose production from cellulose, activity in crude-cell-free fungal extracts collected from fungal cultures on Miscanthus cell walls after 1 week); Trichoderma sp. [Shrestha 2015]
- 23.5 µmol/min/mg (using phosphate acid swollen cellulose as substrate, at 60°C in pH 6.5 citrate buffer); uncultured bacterium [Bao 2011]
- 25.5 µmol/min/mg (carboxymethyl cellulose, isoenzyme I); Irpex lacteus [Hamada 1999]
- 26 µmol/min/mg (4-nitrophenyl beta-D-glucopyranoside as substrate, pH 4.6, 40°C); uncultured rumen bacterium [Bao 2012]
- 26 µmol/min/mg (carboxymethyl cellulose, isoenzyme II); Irpex lacteus [Hamada 1999]
- 27.1 µmol/min/mg (p-nitrophenyl beta-D-lactoside, isoenzyme II); Irpex lacteus [Hamada 1999]
- 27.3 µmol/min/mg (p-nitrophenyl beta-D-lactoside, isoenzyme I); Irpex lacteus [Hamada 1999]
- 276.7 µmol/min/mg; Nakazawaea wickerhamii [Himmel 1986]
- 3.1 µmol/min/mg (37°C, pH 5.0, D-glucose production from cellulose, activity in crude-cell-free fungal extracts collected from fungal cultures on Miscanthus cell walls after 8 weeks); Arthrinium sp. [Shrestha 2015]
- 3.2 µmol/min/mg (37°C, pH 5.0, D-glucose production from cellulose, activity in crude-cell-free fungal extracts collected from fungal cultures on Miscanthus cell walls after 8 weeks); Neurospora crassa [Shrestha 2015]
- 3.3 µmol/min/mg (37°C, pH 5.0, D-glucose production from cellulose, activity in crude-cell-free fungal extracts collected from fungal cultures on Miscanthus cell walls after 2 weeks); Cordyceps sp. [Shrestha 2015]
- 3.36 µmol/min/mg (cellulose, pH 5.0); Chaetomium globosum [El-Gindy 2003]
- 3.4 µmol/min/mg (37°C, pH 5.0, D-glucose production from cellulose, activity in crude-cell-free fungal extracts collected from fungal cultures on Miscanthus cell walls after 8 weeks); Dothideomycetes sp. [Shrestha 2015]
- 3.583 µmol/min/mg (alpha-cellulose, pH 5.0); Chaetomium globosum [El-Gindy 2003]
- 3.7 µmol/min/mg (37°C, pH 5.0, D-glucose production from cellulose, activity in crude-cell-free fungal extracts collected from fungal cultures on Miscanthus cell walls after 1 week); Epicoccum sp. [Shrestha 2015]
- 3.9 µmol/min/mg (37°C, pH 5.0, D-glucose production from cellulose, activity in crude-cell-free fungal extracts collected from fungal cultures on Miscanthus cell walls after 4 weeks); Penicillium sp. [Shrestha 2015]
- 30.94 µmol/min/mg; Ruminiclostridium papyrosolvens [Sharmila 1998]
- 33.2 µmol/min/mg (p-nitrophenyl beta-D-celloside, isoenzyme II); Irpex lacteus [Hamada 1999]
- 33.5 µmol/min/mg (cellobiose as substrate, pH 4.6, 40°C); uncultured rumen bacterium [Bao 2012]
- 34 µmol/min/mg (p-nitrophenyl beta-D-celloside, isoenzyme I); Irpex lacteus [Hamada 1999]
- 4 µmol/min/mg (37°C, pH 5.0, D-glucose production from cellulose, activity in crude-cell-free fungal extracts collected from fungal cultures on Miscanthus cell walls after 4 weeks); Neurospora crassa [Shrestha 2015]
- 4.1 µmol/min/mg (37°C, pH 5.0, D-glucose production from cellulose, activity in crude-cell-free fungal extracts collected from fungal cultures on Miscanthus cell walls after 4 weeks); Cephalosporium sp. [Shrestha 2015]
- 4.1 µmol/min/mg (37°C, pH 5.0, D-glucose production from cellulose, activity in crude-cell-free fungal extracts collected from fungal cultures on Miscanthus cell walls after 8 weeks); Alternaria sp. [Shrestha 2015]
- 41 µmol/min/mg (4-methylumbelliferyl beta-D-cellobioside as substrate, pH 4.6, 40°C); uncultured rumen bacterium [Bao 2012]
- 5 µmol/min/mg (37°C, pH 5.0, D-glucose production from cellulose, activity in crude-cell-free fungal extracts collected from fungal cultures on Miscanthus cell walls after 2 weeks); Cephalosporium sp. [Shrestha 2015]
- 5 µmol/min/mg (37°C, pH 5.0, D-glucose production from cellulose, activity in crude-cell-free fungal extracts collected from fungal cultures on Miscanthus cell walls after 4 weeks); Trichoderma sp., Dothideomycetes sp. [Shrestha 2015]
- 5.1 µmol/min/mg (37°C, pH 5.0, D-glucose production from cellulose, activity in crude-cell-free fungal extracts collected from fungal cultures on Miscanthus cell walls after 1 week); Phanerodontia chrysosporium [Shrestha 2015]
- 5.1 µmol/min/mg (37°C, pH 5.0, D-glucose production from cellulose, activity in crude-cell-free fungal extracts collected from fungal cultures on Miscanthus cell walls after 4 weeks); Arthrinium sp. [Shrestha 2015]
- 5.3 µmol/min/mg (cellobiose as substrate, pH 4.6, 42°C); uncultured rumen bacterium [Bao 2012]
- 52.9 µmol/min/mg (using 4-nitrophenyl beta-D-cellobioside as substrate, at 65°C in pH 5.5 citrate buffer); uncultured bacterium [Bao 2011]
- 58.79 µmol/min/mg (carboxymethylcellulase activity); Thermomonospora sp. [Jagtap 2005]
- 6 µmol/min/mg; Ruminococcus albus [Ware 1990]
- 6.8 µmol/min/mg (37°C, pH 5.0, D-glucose production from cellulose, activity in crude-cell-free fungal extracts collected from fungal cultures on Miscanthus cell walls after 2 weeks); Penicillium sp. [Shrestha 2015]
- 693 µmol/min/mg (using lichenan as substrate, at 60°C in pH 6.5 citrate buffer); uncultured bacterium [Bao 2011]
- 7 µmol/min/mg; Talaromyces funiculosus [Rao 1989]
- 7.9 µmol/min/mg (37°C, pH 5.0, D-glucose production from cellulose, activity in crude-cell-free fungal extracts collected from fungal cultures on Miscanthus cell walls after 8 weeks); Epicoccum sp. [Shrestha 2015]
- 717 µmol/min/mg (using barley glucan as substrate, at 60°C in pH 6.5 citrate buffer); uncultured bacterium [Bao 2011]
- 77 µmol/min/mg (4-nitrophenyl beta-D-glucopyranoside as substrate, pH 4.6, 42°C); uncultured rumen bacterium [Bao 2012]
- 8.09 µmol/min/mg (substrate 4-nitrophenyl beta-D-cellobioside, pH 5.0, 50°C); [Humicola] grisea var. thermoidea [Takashima 1996]
- 8.4 µmol/min/mg (37°C, pH 5.0, D-glucose production from cellulose, activity in crude-cell-free fungal extracts collected from fungal cultures on Miscanthus cell walls after 1 week); Penicillium sp., Arthrinium sp. [Shrestha 2015]
- 9.4 µmol/min/mg (37°C, pH 5.0, D-glucose production from cellulose, activity in crude-cell-free fungal extracts collected from fungal cultures on Miscanthus cell walls after 2 weeks); Neurospora crassa [Shrestha 2015]
- 9.5 µmol/min/mg (37°C, pH 5.0, D-glucose production from cellulose, activity in crude-cell-free fungal extracts collected from fungal cultures on Miscanthus cell walls after 2 weeks); Arthrinium sp. [Shrestha 2015]

Localisation:
- cell envelope (expressed in Escherichia coli); Pseudomonas fluorescens [Rixon 1992]
- cytoplasm; Vibrio cholerae serotype O1 [Park 2002]
- extracellular; Nakazawaea wickerhamii, Talaromyces funiculosus, Trichoderma reesei, Sporotrichum pulverulentum, Komagataeibacter xylinus, Caldicellulosiruptor bescii, Thermobifida fusca, Ruminiclostridium papyrosolvens, Ruminococcus albus, Thermoclostridium stercorarium, Thermomonospora sp., Neurospora crassa, Aspergillus sp., Penicillium sp., Exophiala sp., Phanerodontia chrysosporium, Cladosporium sp., Alternaria sp., Fusarium sp., Aureobasidium sp., Chloridium sp., Trichoderma sp., Phoma sp., Postia placenta, Bipolaris sp., Epicoccum sp., Dothideomycetes sp., Microdochium sp., Nigrospora sp., Arthrinium sp., Cephalosporium sp., Sporothrix sp., Minimidochium sp. TMS-2011, Cordyceps sp. [Himmel 1986, Rao 1989, Schmid 1989, Eriksson 1975, Wood 1982, Tahara 1998, Zverlov 1998, Zhang 2000, Sharmila 1998, Ohmiya 1988b, Bronnenmeier 1991, Irwin 2000, Jagtap 2005, Shrestha 2015]
- membrane; Prevotella ruminicola, Fibrobacter succinogenes subsp. succinogenes S85 [Wulff-Strobel 1995, Qi 2008]
- soluble; Chaetomium globosum [El-Gindy 2003]

Source tissue:
- isolated from rumen from a yak rumen metagenomic library, chinese yak, Bos grunniens; uncultured rumen bacterium [Bao 2012]
- commercial preparation (Driselase, from Irpex lacteus); Irpex lacteus [Hamada 1999]
- culture condition:wheat bran-grown cell; Aspergillus niger [Abdella 2016]
- culture filtrate; Thermomonospora sp. [Jagtap 2005]
- culture medium; Nakazawaea wickerhamii, Talaromyces funiculosus, Trichoderma reesei, Sporotrichum pulverulentum, Komagataeibacter xylinus, Caldicellulosiruptor bescii, Thermobifida fusca, Ruminiclostridium papyrosolvens, Ruminococcus albus, Thermoclostridium stercorarium, Vibrio cholerae serotype O1 [Himmel 1986, Rao 1989, Schmid 1989, Eriksson 1975, Wood 1982, Tahara 1998, Zverlov 1998, Zhang 2000, Sharmila 1998, Ohmiya 1988b, Bronnenmeier 1991, Park 2002]
- midgut gland; Gecarcoidea natalis [Allardyce 2010]
- seedling; Hordeum vulgare [Hrmova 1998]

Post-translational modification:
- glycoprotein; Stereum hirsutum [Nguyen 2010]
- no modification; Chaetomium globosum, Acetivibrio thermocellus, Aspergillus fumigatus, Aspergillus niger, Thermobifida fusca, Vibrio cholerae serotype O1 [El-Gindy 2003, Schubot 2004, Valino 2000, Bravo 2000, Irwin 2000, Park 2002]
- proteolytic modification (Papain digestion of native Ex-1, core fragment obtaining); Irpex lacteus [Hamada 2001]

Variants:
- truncation mutant enzymes X-CBM22, X-CBM3 and X-GH10 show 100%, 25.9% and 26.9% activity with barley beta-glucan, respectively, as compared to the wild type enzyme; Paenibacillus curdlanolyticus [Sermsathanaswadi 2017]
- A229V (loop mutant, weaker binding affinities to all tested ligands); Thermobifida fusca [Zhang 2000]
- D166A (no activity on either 1% (wt/vol) carboxymethyl cellulose after 4 h of incubation or 5 mM cellopentaose after 24 h of incubation); Fibrobacter succinogenes subsp. succinogenes S85 [Qi 2008]
- DELTAS168 (no activity on either 1% (wt/vol) carboxymethyl cellulose after 4 h of incubation or 5 mM cellopentaose after 24 h of incubation); Fibrobacter succinogenes subsp. succinogenes S85 [Qi 2008]
- E495D (active site mutant, weaker binding affinities to all tested ligands); Thermobifida fusca [Zhang 2000]
- E495N (active site mutant, weaker binding affinities to all tested ligands); Thermobifida fusca [Zhang 2000]
- E612A (no activity on either 1% (wt/vol) carboxymethyl cellulose after 4 h of incubation or 5 mM cellopentaose after 24 h of incubation); Fibrobacter succinogenes subsp. succinogenes S85 [Qi 2008]
- E795Q (inactive enzyme); Acetivibrio thermocellus [Schubot 2004]
- G234A (loop mutant, weaker binding affinities to all tested ligands); Thermobifida fusca [Zhang 2000]
- G234D (loop mutant, weaker binding affinities to all tested ligands); Thermobifida fusca [Zhang 2000]
- G234N (loop mutant, weaker binding affinities to all tested ligands); Thermobifida fusca [Zhang 2000]
- G234S (loop mutant, higher binding affinities for 4-methylumbelliferyl beta-cellotrioside and cellotriose); Thermobifida fusca [Zhang 2000]
- G234S/G284P (loop mutant, higher binding affinity for 4-methylumbelliferyl beta-cellotrioside); Thermobifida fusca [Zhang 2000]
- G284A (loop mutant, weaker binding affinities to all tested ligands); Thermobifida fusca [Zhang 2000]
- G284I (loop mutant, weaker binding affinities to all tested ligands); Thermobifida fusca [Zhang 2000]
- G284P (loop mutant, weaker binding affinities to all tested ligands); Thermobifida fusca [Zhang 2000]
- G284P/A229V (loop mutant, weaker binding affinities to all tested ligands); Thermobifida fusca [Zhang 2000]
- G331A (active site mutant, weaker binding affinities to all tested ligands); Thermobifida fusca [Zhang 2000]
- G496P (loop mutant, weaker binding affinities to all tested ligands); Thermobifida fusca [Zhang 2000]
- H326A (active site mutant, weaker binding affinities to all tested ligands); Thermobifida fusca [Zhang 2000]
- H326S (active site mutant, higher binding affinities for 4-methylumbelliferyl beta-cellobioside and cellotriose); Thermobifida fusca [Zhang 2000]
- L230C (loop mutant, weaker binding affinities to all tested ligands); Thermobifida fusca [Zhang 2000]
- L230C/D512C (loop mutant, weaker binding affinities to all tested ligands); Thermobifida fusca [Zhang 2000]
- N233C (loop mutant, weaker binding affinities to all tested ligands); Thermobifida fusca [Zhang 2000]
- N233C/D506C (loop mutant, weaker binding affinities to all tested ligands); Thermobifida fusca [Zhang 2000]
- N44A (based on the pUC12-1.1Cex PTIS plasmid); Cellulomonas fimi [Tesic 2007]
- Q87M (based on the pUC12-1.1Cex PTIS plasmid); Cellulomonas fimi [Tesic 2007]
- Q87Y (based on the pUC12-1.1Cex PTIS plasmid); Cellulomonas fimi [Tesic 2007]
- S168A (retains about 40% of activity compared to the wild-type); Fibrobacter succinogenes subsp. succinogenes S85 [Qi 2008]
- W329C (active site mutant, weaker binding affinities to all tested ligands); Thermobifida fusca [Zhang 2000]
- W332A (active site mutant, weaker binding affinities to all tested ligands); Thermobifida fusca [Zhang 2000]
- W332Y (active site mutant, weaker binding affinities to all tested ligands); Thermobifida fusca [Zhang 2000]

References:
[Himmel 1986] Himmel, M.E.; Tucker, M.P.; Lastick, S.M.; Oh, K.K.; Fox, J.W.; Spindler, D.D.; Grohmann, K. Isolation and characterization of a 1,4-beta-D-glucan glucohydrolase from the yeast, Torulopsis wickerhamii (1986), J. Biol. Chem., 261, 12948-12955.
[Ohmiya 1988a] Ohmiya, K.; Shimizu, S. beta-Glucosidase from Ruminococcus albus (1988), Methods Enzymol., 160, 408-414.
[Rao 1989] Rao, M.; Mishra, C. Glucohydrolase from Penicillium funiculosum (1989), Appl. Microbiol. Biotechnol., 30, 130-134.
[Schmid 1989] Schmid, G.; Wandrey, C. Characterization of a cellodextrin glucohydrolase with soluble oligomeric substrates: Experimental results and modeling of concentration-time-course data (1989), Biotechnol. Bioeng., 33, 1445-1460.
[Eriksson 1975] Eriksson, K.E.; Petterson, B. Extracellular enzyme system utilized by the fungus Sporotrichum pulverulentum (Chrysosporium lignorum) for the breakdown of cellulose. 3. Purification and physico-chemical characterization of an exo-1,4-beta-glucanase (1975), Eur. J. Biochem., 51, 213-218.
[Wood 1982] Wood, T.M.; McCrae, S.I. Purification and some properties of a (1-4)-beta-D-glucan glucohydrolase associated with the cellulase from the fungus Penicillium funiculosum (1982), Carbohydr. Res., 110, 291-303.
[Tahara 1998] Tahara, N.; Tonouchi, N.; Yano, H.; Yoshinaga, F. Purification an characterization of exo-1,4-beta-glucosidase from Acetobacter xylinum BPR2001 (1998), J. Ferment. Bioeng., 85, 589-594.
[Hamada 1999] Hamada, N.; Ishikawa, K.; Fuse, N.; Kodaira, R.; Shimosaka, M.; Amano, Y.; Kanda, T.; Okazaki, M. Purification, characterization and gene analysis of exo-cellulase II (Ex-2) from the white rot basidiomycete Irpex lacteus (1999), J. Biosci. Bioeng., 87, 442-451.
[Zverlov 1998] Zverlov, V.; Mahr, S.; Riedel, K.; Bronnenmeier, K. Properties and gene structure of a bifunctional celluloytic enzyme (CelA) from the extreme thermophile 'Anaerocellum thermophilum' with separate glycosyl hydrolase family 9 and 48 catalytic domains (1998), Microbiology, 144, 457-465.
[Zhang 2000] Zhang, S.; Irwin, D.C.; Wilson, D.B. Site-directed mutation of noncatalytic residues of Thermobifida fusca exocellulase Cel6B (2000), Eur. J. Biochem., 267, 3101-3115.
[Hrmova 1998] Hrmova, M.; MacGregor, E.A.; Biely, P.; Stewart, R.J.; Fincher, G.B. Substrate binding and catalytic mechanism of a barley beta-D-glucosidase/(1,4)-beta-D-glucan exohydrolase (1998), J. Biol. Chem., 273, 11134-11143.
[Rixon 1992] Rixon, J.E.; Ferreira, L.M.A.; Durrant, A.J.; Laurie, J.I.; Hazlewood, G.O.; Gilbert, H.J. Characterization of the gene celD and its encoded product 1,4-beta-D-glucan glucohydrolase D from Pseudomonas fluorescens subsp. cellulosa (1992), Biochem. J., 285, 947-955.
[Sharmila 1998] Sharmila, T.; Sreeramulu, G.; Nand, K. Purification and characterization of beta-1,4-glucosidase from Clostridium papyrosolvens (1998), Biotechnol. Appl. Biochem., 27, 175-179.
[Ware 1990] Ware, C.E.; Lachke, A.H.; Gregg, K. Mode of action and substrate specificity of a purified exo-1,4-beta-D-glucosidase cloned from the cellulolytic bacterium Ruminococcus albus AR67 (1990), Biochem. Biophys. Res. Commun., 171, 777-786.
[Ohmiya 1988b] Ohmiya, K.; Shimizu, S. Cellobiosidase from Ruminococcus albus (1988), Methods Enzymol., 160, 391-398.
[Wulff-Strobel 1995] Wulff-Strobel, C.R.; Wilson, D.B. Cloning, sequencing, and characterization of a membrane-associated Prevotella ruminicola B14 beta-glucosidase with cellodextrinase and cyanoglycosidase activities (1995), J. Bacteriol., 177, 5884-5890.
[Bronnenmeier 1991] Bronnenmeier, K.; Rucknagel, K.P.; Staudenbauer, W.L. Purification and properties of a novel type of exo-1,4-beta-glucanase (avicelase II) from the cellulolytic thermophile Clostridium stercorarium (1991), Eur. J. Biochem., 200, 379-385.
[El-Gindy 2003] El-Gindy, A.A.; Saad, R.R.; Fawzi, E. Purification and some properties of exo-1,4-beta-glucanase from Chaetomium olivaceum (2003), Acta Microbiol. Pol., 52, 35-44.
[Schubot 2004] Schubot, F.D.; Kataeva, I.A.; Chang, J.; Shah, A.K.; Ljungdahl, L.G.; Rose, J.P.; Wang, B.C. Structural Basis for the exocellulase activity of the cellobiohydrolase CbhA from Clostridium thermocellum (2004), Biochemistry, 43, 1163-1170.
[Valino 2000] Valino, E.; Medina, I.; Dustet, J. Characterization and optimization of the exo beta 1-4 glucanase enzyme of the Aspergillus fumigatus 155 v cellulolytic fungus strain (2000), Cuban J. Agric. Sci., 34, 227-236.
[Bravo 2000] Bravo, V.; Paez, M.P.; Aoulad, M.; Reyes, A. The influence of temperature upon the hydrolysis of cellobiose by beta-1,4-glucosidases from Aspergillus niger (2000), Enzyme Microb. Technol., 26, 614-620.
[Irwin 2000] Irwin, D.C.; Zhang, S.; Wilson, D.B. Cloning, expression and characterization of a family 48 exocellulase, Cel48A, from Thermobifida fusca (2000), Eur. J. Biochem., 267, 4988-4997.
[Park 2002] Park, J.K.; Wang, L.X.; Patel, H.V.; Roseman, S. Molecular cloning and characterization of a unique beta-glucosidase from Vibrio cholerae (2002), J. Biol. Chem., 277, 29555-29560.
[Hamada 2001] Hamada, N.; Kodaira, R.; Nogawa, M.; Shinji, K.; Ito, R.; Amano, Y.; Shimosaka, M.; Kanda, T.; Okazaki, M. Role of cellulose-binding domain of exocellulase I from white rot basidiomycete Irpex lacteus (2001), J. Biosci. Bioeng., 91, 359-362.
[Jagtap 2005] Jagtap, S.; Rao, M. Purification and properties of a low molecular weight 1,4-beta-d-glucan glucohydrolase having one active site for carboxymethyl cellulose and xylan from an alkalothermophilic Thermomonospora sp (2005), Biochem. Biophys. Res. Commun., 329, 111-116.
[Kosugi 2006] Kosugi, A.; Arai, T.; Doi, R.H. Degradation of cellulosome-produced cello-oligosaccharides by an extracellular non-cellulosomal beta-glucan glucohydrolase, BglA, from Clostridium cellulovorans (2006), Biochem. Biophys. Res. Commun., 349, 20-23.
[Tesic 2007] Tesic, M.; Wicki, J.; Poon, D.K.; Withers, S.G.; Douglas, D.J. Gas phase noncovalent protein complexes that retain solution binding properties: Binding of xylobiose inhibitors to the beta-1, 4 exoglucanase from Cellulomonas fimi (2007), J. Am. Soc. Mass Spectrom., 18, 64-73.
[Qi 2008] Qi, M.; Jun, H.S.; Forsberg, C.W. Cel9D, an atypical 1,4-beta-D-glucan glucohydrolase from Fibrobacter succinogenes: characteristics, catalytic residues, and synergistic interactions with other cellulases (2008), J. Bacteriol., 190, 1976-1984.
[Nguyen 2010] Nguyen, N.P.; Lee, K.M.; Lee, K.M.; Kim, I.W.; Kim, Y.S.; Jeya, M.; Lee, J.K. One-step purification and characterization of a beta-1,4-glucosidase from a newly isolated strain of Stereum hirsutum (2010), Appl. Microbiol. Biotechnol., 87, 2107-2116.
[Allardyce 2010] Allardyce, B.J.; Linton, S.M.; Saborowski, R. The last piece in the cellulase puzzle: the characterisation of beta-glucosidase from the herbivorous gecarcinid land crab Gecarcoidea natalis (2010), J. Exp. Biol., 213, 2950-2957.
[Bao 2011] Bao, L.; Huang, Q.; Chang, L.; Zhou, J.; Lu, H. Screening and characterization of a cellulase with endocellulase and exocellulase activity from yak rumen metagenome (2011), J. Mol. Catal. B, 73, 104-110.
[Bao 2012] Bao, L.; Huang, Q.; Chang, L.; Sun, Q.; Zhou, J.; Lu, H. Cloning and characterization of two beta-glucosidase/xylosidase enzymes from yak rumen metagenome (2012), Appl. Biochem. Biotechnol., 166, 72-86.
[Shrestha 2015] Shrestha, P.; Ibanez, A.B.; Bauer, S.; Glassman, S.I.; Szaro, T.M.; Bruns, T.D.; Taylor, J,W. Fungi isolated from Miscanthus and sugarcane: biomass conversion, fungal enzymes, and hydrolysis of plant cell wall polymers (2015), Biotechnol. Biofuels, 8, 38.
[Takashima 1996] Takashima, S.; Nakamura, A.; Masaki, H.; Uozumi, T. Purification and characterization of cellulases from Humicola grisea (1996), Biosci. Biotechnol. Biochem., 60, 77-82 .
[Abdella 2016] Abdella, A.; Mazeed, T.; El-Baz, A.; Yang, S. Production of beta-glucosidase from wheat bran and glycerol by Aspergillus niger in stirred tank and rotating fibrous bed bioreactors (2016), Process Biochem., 51, 1331-1337 .
[Sermsathanaswadi 2017] Sermsathanaswadi, J.; Baramee, S.; Tachaapaikoon, C.; Pason, P.; Ratanakhanokchai, K.; Kosugi, A. The family 22 carbohydrate-binding module of bifunctional xylanase/beta-glucanase Xyn10E from Paenibacillus curdlanolyticus B-6 has an important role in lignocellulose degradation (2017), Enzyme Microb. Technol., 96, 75-84 .